Ortholog: H+/Na+-translocating ferredoxin:NAD+ oxidoreductase subunit C
KEGG ortholog K03615
Symbol: rnfC
EC: 7.1.1.11, 7.2.1.2

[Functional classification]
- KEGG Orthology (KO) > Not Included in Pathway or Brite > Unclassified: metabolism > Enzymes with EC numbers
- Enzymes > 7. Translocases > 7.1  Catalysing the translocation of protons > 7.1.1  Linked to oxidoreductase reactions > 7.1.1.11  ferredoxin---NAD+ oxidoreductase (H+-transporting)
- Enzymes > 7. Translocases > 7.2  Catalysing the translocation of inorganic cations > 7.2.1  Linked to oxidoreductase reactions > 7.2.1.2  ferredoxin---NAD+ oxidoreductase (Na+-transporting)

[Genes in model organisms]
- Escherichia coli K-12 MG1655: rsxC
- Pseudomonas aeruginosa PAO1: PA3491

[Cross-references]
- COG: COG4656
- TC: 3.D.6.1

[References]
- Biegel E et al. Genetic, immunological and biochemical evidence for a Rnf complex in the acetogen Acetobacterium woodii. Environ Microbiol 11:1438-43 (2009) PMID:19222539
